choline biosynthesis II

Organisms with evidence: Ricinus communis
Source: PlantCyc 17.0

Reactions in order:
1. H+ + L-serine => ethanolamine + CO2 (EC 4.1.1; RXN-5641)
   enzyme: serine decarboxylase [Brassica napus], encoded by BnSDC
   enzyme: serine decarboxylase [Spinacia oleracea], gene not recorded
   enzyme: serine decarboxylase [Arabidopsis thaliana], gene not recorded (protein AT1G43710-CPLX)
2. S-adenosyl-L-methionine + ethanolamine => H+ + N-monomethylethanolamine + S-adenosyl-L-homocysteine (EC 2.1.1; RXN-5761)
   enzyme: ethanolamine N-methyltransferase [Ricinus communis], gene not recorded; activated by Mg2+; inhibited by ethanolamine, Ca2+
3. S-adenosyl-L-methionine + N-monomethylethanolamine => H+ + N-dimethylethanolamine + S-adenosyl-L-homocysteine (EC 2.1.1; RXN-5762)
   enzyme: ethanolamine N-methyltransferase [Ricinus communis], gene not recorded
4. S-adenosyl-L-methionine + N-dimethylethanolamine => H+ + choline + S-adenosyl-L-homocysteine (EC 2.1.1; RXN-5763)
   enzyme: ethanolamine N-methyltransferase [Ricinus communis], gene not recorded

Genes (1): BnSDC

Identifier: PWY-3542
Pathway class: Choline Biosynthesis
Part of: superpathway of choline biosynthesis
Linked pathways: ethanolamine -> choline biosynthesis I
Expected taxonomic range: Magnoliopsida
References: PMID 12215503, 11481443, 11461929, 14634155

Summary:
General information: Choline is a fundamental metabolite in plants because of its contribution to the synthesis of the membrane phospholipid phosphatidylcholine, which accounts for 40 to 60% of lipids in non-plastid plant membranes [PMID 12215503]. Choline is also a precursor for the formation of glycine betaine (glycine betaine biosynthesis III (plants)) in certain plants such as spinach, where this osmoprotectant is accumulated and confers also tolerance to salinity, drought, and other environmental stresses. In addition choline has been recognized as an essential nutrient for humans [PMID 11481443]. The choline biosynthetic pathway enables plants to decouple choline synthesis from lipid metabolism (Kennedy pathway - diacylglycerol and triacylglycerol biosynthesis) and provides them with the metabolic flexibility to adapt to environmental conditions where large and variable amounts of choline are beneficial for survival [PMID 11461929]. Pathway information: The first step in choline biosynthesis is the direct decarboxylation of serine to ethanolamine [PMID 11461929], which is catalyzed by a serine decarboxylase unique to plants [PMID 14634155]. Ethanolamine is widely recognized as the entrance compound to choline biosynthesis. The synthesis of choline from ethanolamine may take place at three parallel pathways, where three consecutive N-methylation steps are carried out either on free bases, phospho-bases, or phosphatidyl-bases [PMID 11481443]. The N-methylation of free base intermediates has been demonstrated in crude extracts of castor bean (Ricinus communis) endosperm tissue. In this nutritive tissue the first methylation step appears to favor ethanolamine over phosphoethanolamine, which was thought to be the key substrate for further metabolic steps in the plant's choline/phosphocholine biosynthesis. The resulting monomethylethanolamine (MMEta) is than converted partially to dimethylethanolamine (DMEta) or phosphorylated to phosphomonomethylethanolamine (PMMEta). The DMEta is again partitioned between methylation to choline (Cho) and phosphorylation to phosphodimethylethanolamine (PDMEta). Taken together, it has been demonstrated that N-methylation in castor bean takes part on two different levels of intermediates, the free base laevel to produce choline (Cho) and the phospho-base level to generate phosphocholine (P-Cho). The metabolic fate of the end products of those two pathways is different. Free choline accumulates in a major sequestered pool, and is more or less inaccessible for phosphatidylcholin biosynthesis. In contrast, phosphocholin is decidedly involved in this pathway supported by a high in vitro activity of the nucleotide (CDP) pathway as found in castor bean endosperm. Although the rate and direction of choline recycling still remains to be investigated, the extractable enzyme activities acting on different intermediate levels indicated a well developed capability of this plant to work efficiently with small, highly regulated pools.
